Curated chemical-gene interactions, Comparative Toxicogenomics Database
Organism: Mammalia

The compound results in decreased activity of protein:
- TRPM7 (PMID 19135721)

Compound: carvacrol (MeSH C073316)
